desmethylmisonidazole
Rattus norvegicus, Comparative Toxicogenomics Database, MeSH C009997

Interactions in context:
- desmethylmisonidazole inhibits the reaction [POR protein results in increased metabolism of Misonidazole] (PMID 6802140)
